Organism: Homo sapiens

Regulation collected from pathway and interaction resources:
Binding partners, no direction known: GDI1 [HINT, SPIKE; PMID 20562859, 33961781, 35271311]; GDI2 [HINT, IntAct, SPIKE; PMID 20562859, 33961781, 35271311]; NSF [SPIKE; PMID 20562859]; PKP1 [SPIKE; PMID 20562859]

Intercellular roles and location: intracellular

Target: RAB24
Identifier: Q969Q5
Protein name: Ras-related protein Rab-24